Pathway figure: Metastatic Castration-Resistant Prostate Cancer: Insights on Current Therapy and Promising Experimental Drugs
Paper: Metastatic Castration-Resistant Prostate Cancer: Insights on Current Therapy and Promising Experimental Drugs. Simone Ferretti, et al. Res Rep Urol. 2023;15:243-259. PMC10312338, F2

Caption: PARP inhibitors mechanism of action. DNA damage and PARPsThe most common type of DNA damage is DNA Single-Strand Break or SSB (1), which is repaired mostly by PARP-dependent Base Excision Repair (BER) pathway (2).The PARP (Poly ADP-Ribose Polymerase) enzyme family can catalyze the transfer of ADP-ribose to target proteins. Some isoforms of PARP family have the function of detecting and initiating an immediate response to DNA SSBs. Once a SSB is detected, one of these PARPs binds to the DNA (3) and undergoes a conformational change, allowing β-NAD+ (the PARP co-factor) to bind to the active site of the enzyme (4). At this point, the enzyme uses the hydrolysis of β-NAD+ to catalyze the transfer of ADP-Ribose moieties onto target proteins, leading to the synthesis (PARylation) of a Polymeric ADP-Ribose (PAR) chain (5). This step allows the recruitment (via their PAR-binding domains) of DNA repair effectors(6), which are required for efficient DNA repair (7). The process ends with the degradation of PAR chains via Poly (ADP-ribose) Glycohydrolase (PARG) and the release of PARP and repair enzymes. PARP inhibitorsPARP inhibitors or PARPi (8) induce catalytic inhibition of PARP-dependent repair (preventing PARylation) and binding of PARP on damaged DNA (9). Failure to repair SSBs leads to DSBs (Double-Strand Breaks) during DNA replication, thus PARP inhibition induces further DNA damage (10). Nevertheless, DNA damage can also be repaired through Homologous Recombination (HR) mechanisms, so HR-proficient cells can repair DSBs originated from SSBs and survive (11), while HRdeficient cells that cannot repair DSBs die (12). Usually, cancer cells are mutated in one of their DNA repair pathways. For example, BRCA1 and BRCA2 encode key components of the HRR mechanism, so mutations of these two genes lead to the inability to repair DSBs. Accordingly, PARP inhibitors exploit a principle called synthetic lethality, in which two conditions that independently of each other allow the cell to survive together cause cell death.
